Octopamine
Bombyx mori, Comparative Toxicogenomics Database, MeSH D009655

Interactions in context:
- [Chlorpromazine binds to and results in decreased activity of OAMB protein] inhibits the reaction [Octopamine results in increased abundance of Cyclic AMP] (PMID 17201769)
- Chlorpromazine inhibits the reaction [Octopamine results in increased activity of OAMB protein] (PMID 22232270)
- [Mianserin binds to and results in decreased activity of OAMB protein] inhibits the reaction [Octopamine results in increased abundance of Cyclic AMP] (PMID 17201769)
- Octopamine binds to and results in increased activity of OAMB protein (PMID 22232270)
- [Yohimbine binds to and results in decreased activity of OAMB protein] inhibits the reaction [Octopamine results in increased abundance of Cyclic AMP] (PMID 17201769)
- Yohimbine inhibits the reaction [Octopamine results in increased activity of OAMB protein] (PMID 22232270)
- Chlorpromazine inhibits the reaction [[Octopamine binds to and affects the activity of OCTBETA2R protein] which results in increased abundance of Cyclic AMP] (PMID 20417278)
- Octopamine binds to and affects the activity of OCTBETA2R protein (PMID 20417278)
- [Octopamine binds to and affects the activity of OCTBETA2R protein] which results in increased abundance of Cyclic AMP (PMID 20417278)
